Almost all Theileria annulata proteins involved in glycolysis and citric acid cycle were identified in the study
Proteomic analysis of the Theileria annulata schizont. M. Witschi, et al. Int J Parasitol. 2013 Feb;43(2):173-180. PMC3572392, Fig. 4

Almost all Theileria annulata proteins involved in glycolysis and citric acid cycle were identified in the study. The glycolysis pathway is shown on the left and the citric acid cycle is shown on the right. Reaction products: G6P, glucose 6-phosphate; F6P, fructose 6-phosphate;F1, 6BP, fructose 1,6-bisphosphate; DHAP, dihydroxyacetone phosphate; Gly-3P, glycerol 3 phosphate; Gly, glycerol; GAD-3P, glyceraldehyde 3-phosphate; 1, 3BPG, 1,3-bisphosphoglycerate; 3PG, 3-phosphoglycerate; 2PG, 2-phosphoglycerate; PEP, phosphoenolpyruvate; Pyr, pyruvate; AcCoA, acetyl coenzyme A. Enzymes with identified Theileria annulata proteins included in brackets: HK, hexokinase (TA19800); GPI, glucose 6-phosphate-isomerase (TA04045); PPi-FPK, pyrophosphate dependent phosphofructokinase (TA13950); PBP, fructose bisphosphatase; F1, 6BPA, fructose bisphosphate aldolase (TA20060); TPI, triosephosphate isomerase (TA08590); Gly-3PDH, glycerol-3-phosphate dehydrogenase; Gly-K, glycerol kinase; GAPDH, glyceraldehyde phosphate dehydrogenase (TA08145, TA15530); PGK, phosphoglycerate kinase (TA06655); PGM, phosphoglycerate mutase (TA10465); ENO, enolase (TA10425); PK, pyruvate kinase (TA11540, TA10915); LDH, lactate dehydrogenase (TA09590); PC, pyruvate carboxylase; ACO, aconitase (TA17020); IDH, isocitrate dehyrogenase (TA10850); OGDH, oxoglutarate dehydrogenase (TA05275, TA08530); SCS, succinyl coenzyme A synthetase (TA02815, TA10625); SDH, succinate dehydrogenase (TA19430, TA03455); FH, fumarate hydratase; MDH, malate dehydrogenase (TA18100); CS, citrate synthase (TA14450); PEPC, phosphoenolpyruvate carboxylase; PEPCK, phosphoenolpyruvate carboxykinase (TA20590); GLUD, glutamate dehydrogenase (TA11105) (). Transmembrane transporters: HT, Hexose transporter (TA02480); Na+/Glu-T, sodium glutamate symporter (TA10315). Green indicates proteins that were not identified, but predicted, red shows no prediction and grey indicates proteins that were identified and are also likely to be involved. Dashed arrows in the citric acid cycle indicate that only a branch of the cycle is active in the schizont stage.

Possible Homo sapiens genes, matched automatically to the figure's text: HT, GPI, GAPDH, PGK1, OGDH, PGM1, CS, PC, FH, PEPC
